NUP214-ABL1(fusion kinase)-SMC4 complex
Homo sapiens, CORUM

The oncogenic NUP214-ABL1 fusion kinase is a constitutively active protein tyrosine kinase that is found in 6% of patients with T-cell acute lymphoblastic leukemia and that promotes proliferation and survival of T-lymphoblasts. The kinase activation of NUP214-ABL1 depends on its localization at the nuclear pore complex. Three NUP214-ABL1-interacting proteins, MAD2L1, NUP155, and SMC4, are strictly required for the proliferation and survival of NUP214-ABL1-positive T-cell acute lymphoblastic leukemia cells (PMID: 23872305). The constitutively active NUP214-ABL1 fusion kinase consists of the N-terminal region of the nuclear pore complex protein NUP214 and of the same C-terminal part of ABL1 as in BCR-ABL1. At the time of annotation no unambiguous Uniprot ID could be found for the fusion protein. Both Uniprot IDs, ABL1 and NUP214, were therefore used for annotation of the complexes.

Functions: protein tyrosine kinase activity; nuclear pore; T cell proliferation; protein tyrosine kinase binding
Disease: The NUP214-ABL1 fusion protein is involved in T-cell acute lymphoblastic leukemia (T-ALL) (PMID: 23872305).
Drugs: The oncogenic NUP214-ABL1 fusion kinase is sensitive to imatinib and proliferation of cell lines expressing NUP214-ABL1 is inhibited by imatinib. The multi-kinase inhibitors dasatinib and bosutinib inhibit both ABL and SRC kinases and are used for the treatment of imatinib-resistant and -sensitive BCR-ABL-positive malignancies. NUP214-ABL1 activity is inhibited by dasatinib in in vitro kinase assays, proliferation of NUP214-ABL1-positive cells is inhibited by dasatinib and dasatinib inhibits NUP214-ABL1-positive leukemogenesis in mouse xenografts and primary NUP214-ABL1-positive T-ALL lymphoblasts (PMID: 23872305).
Cell line: ALL-SIL cell line, K-562 cell line, KE-37 cell line, HEK293T cells
Purification: coimmunoprecipitation; fluorescence technology; Identification by mass spectrometry; ha tag
Reference: PMID 23872305

Subunits (3):
- ABL1 (ABL proto-oncogene 1, non-receptor tyrosine kinase): Tyrosine-protein kinase ABL1
- NUP214 (nucleoporin 214): Nuclear pore complex protein Nup214
- SMC4 (structural maintenance of chromosomes 4): Structural maintenance of chromosomes protein 4
